# Ceftriaxone
KEGG drug group DG00573

Class:
- Antibacterial
- DG01710  beta-Lactam antibiotic
- DG01714  Cephalosporin skeleton group
- DG01488  Cephem
- DG01776  Third-generation cephalosporin
- DG01804  Oxyimino beta-lactam

Members:
- D07659  Ceftriaxone (INN)
- D00924  Ceftriaxone sodium (USP); Ceftriaxone sodium hydrate (JP18)  <JP/US>

Comment:
- ATC code: J01DD04
